MNXR164756: very-long-chain (3R)-3-hydroxyacyl-CoA dehydratase

Reaction: (3R)-3-hydroxytetratriacontanoyl-CoA = trans-tetratriaconta-2-enoyl-CoA + H2O
Mass and charge balanced.
EC numbers: 4.2.1.134 (very-long-chain (3R)-3-hydroxyacyl-CoA dehydratase)

The same reaction in each source database:
- MetaCyc RXN-20346: (3R)-3-hydroxytetratriacontanoyl-CoA => trans-tetratriaconta-2-enoyl-CoA + H2O
